Reaction: acetyl-CoA (MNXM1104266) + 2-oxoglutarate (MNXM1368744) + H2O (WATER) = 2 Hydroxybutane 1 2 4 tricarboxylate (MNXM1363998) + CoA (MNXM727276)
Not balanced or not checked.
Compounds:
- acetyl-CoA (MNXM1104266; chebi:57288), C23H34N7O17P3S, charge -4, SMILES CC(=O)SCCNC(=O)CCNC(=O)[C@H](O)C(C)(C)COP(=O)([O-])OP(=O)([O-])OC[C@H]1O[C@@H](N2C=NC3=C2N=CN=C3N)[C@H](O)[C@@H]1OP(=O)([O-])[O-]
- 2-oxoglutarate (MNXM1368744; chebi:16810), C5H4O5, charge -2, SMILES O=C([O-])CCC(=O)C(=O)[O-]
- H2O (WATER; mnx:WATER), H2O, charge 0, SMILES [H]O[H]
- 2 Hydroxybutane 1 2 4 tricarboxylate (MNXM1363998; biggM:hcit)
- CoA (MNXM727276; chebi:57287), C21H32N7O16P3S, charge -4, SMILES CC(C)(COP(=O)([O-])OP(=O)([O-])OC[C@H]1O[C@@H](N2C=NC3=C2N=CN=C3N)[C@H](O)[C@@H]1OP(=O)([O-])[O-])[C@@H](O)C(=O)NCCC(=O)NCCS

The same reaction in each source database:
- BiGG: Coenzyme A + 2 Hydroxybutane 1 2 4 tricarboxylate C7H7O7 = Acetyl-CoA + 2-Oxoglutarate + 2 H+ + H2O H2O
- BiGG: Coenzyme A + H+ + 2 Hydroxybutane 1 2 4 tricarboxylate C7H7O7 = Acetyl-CoA + 2-Oxoglutarate + H2O H2O

Names: Homocitrate synthase

Source identifiers: BiGG AACT, BiGG HCITS, BiGG HCITSm, BiGG HCITSn
MetaNetX MNXR198477
